Regulon: T-box(Asp) regulon
Species: Leuconostoc mesenteroides subsp. mesenteroides ATCC 8293
Database: RegPrecise 3
Biological process: Amino acid metabolism
Effector: Asp-tRNA
Regulator family: RF00230
Regulog: T-box(Asp) - Lactobacillaceae
Regulator type: RNA regulatory element
Size: 2 genes in 1 operons
Method: comparative genomics reconstruction; positions are relative to the first gene's start codon

Regulated operons:
- hisS-aspS. Element: ATTAGAACCGATGAA... at -363 (score 74.3). Genes: hisS (LEUM_1310): Histidyl-tRNA synthetase (EC 6.1.1.21); aspS (LEUM_1309): Aspartyl-tRNA synthetase (EC 6.1.1.12).
